Relations of Homo sapiens ATP2B4 in Comparative Toxicogenomics Database, through Pathway Commons
Pathway Commons computed the links between genes from records about chemicals. Many just mean that two genes share a chemical or a treatment in the cited papers.

ATP2B4 catalyses a step that precedes the step catalysed by PTH [PMID 15891005, 16452157]; VDR [PMID 15883634, 16048257, 16452157].
ATP2B4 changes the state of ALG2 [PMID 16452157, 18997320]; ALOX5 [PMID 7577949, 16452157]; ALPP [PMID 16452157, 16815919]; ANXA5 [PMID 11578147, 16076491, 16452157]; AOC1 [PMID 12072962, 16452157]; BID [PMID 16452157, 19284563]; CALM1 [PMID 1309948, 2457808, 2844759, 5961668, 6122609, 6218823 and 67 more]; CAPN1 [PMID 16452157, 31398423]; CASR [PMID 16452157]; CDK5R1 [PMID 16452157, 18242949]; CP [PMID 16452157, 17242517]; F8 [PMID 11513607, 16452157]; GABBR1 [PMID 15627515, 16452157]; GABBR2 [PMID 15627515, 16452157]; GAST [PMID 9277405, 16452157]; IL1B [PMID 16452157, 21320518]; IL2 [PMID 16452157, 21320518]; ITGB1BP2 [PMID 16452157, 23184943]; ITIH1 [PMID 16452157, 16768462]; ITIH2 [PMID 16452157, 16768462]; MARCO [PMID 16452157, 18836211]; MGP [PMID 16452157, 18369157]; MMP2 [PMID 16452157, 22314268]; MMP9 [PMID 16452157, 22314268]; OCLN [PMID 11054866, 16452157].
ATP2B4 changes the state of PCDH19 [PMID 16452157, 18469813]; PRL [PMID 6197504, 16452157]; PRLR [PMID 6197504, 16452157]; PTK2 [PMID 10640419, 11054866, 16452157, 29803841]; RYR1 [PMID 15381065, 15628869, 16452157]; S100A13 [PMID 16452157, 16766622]; S100A2 [PMID 16452157, 17239974]; S100A8 [PMID 16452157, 17050004]; S100A9 [PMID 16452157, 17050004]; SOD1 [PMID 16452157]; SUGT1 [PMID 16452157, 23184943]; TJP1 [PMID 11054866, 16452157]; TNFAIP6 [PMID 16452157, 16768462]; TNNC1 [PMID 1309948, 2457808, 2844759, 5961668, 6218823, 8107964 and 52 more]; UMOD [PMID 16452157, 35263610]; WNT5A [PMID 16452157, 24658506].
ATP2B4 has its expression controlled by NOG [PMID 27188386].
ATP2B4 has its state changed by ABCB1 [PMID 25728017, 28903495]; ALAD [PMID 16341691, 19515364, 20510440, 28903495, 30025905, 30081045]; ALDH2 [PMID 28212632, 28903495]; AQP7 [PMID 11972053, 32406909]; AQP9 [PMID 11972053, 19341753, 32406909]; AS3MT [PMID 28537708, 32406909]; BACH1 [PMID 28903495, 36096218]; CTSL [PMID 23968587, 32406909]; GCLM [PMID 25728017, 28903495]; GSTO1 [PMID 16930657, 32406909]; GSTT1 [PMID 25728017, 28903495]; HECTD4 [PMID 28212632, 28903495]; MT2A [PMID 22005883, 28903495]; MYL2 [PMID 28212632, 28903495]; PNP [PMID 12928150, 19248796, 32406909]; SLC11A2 [PMID 25483413, 28903495]; SLC4A7 [PMID 17687451, 28903495]; SLCO1B1 [PMID 16479312, 32406909]; STIM1 [PMID 24953315, 28903495]; TRPC1 [PMID 24953315, 28903495]; VDR [PMID 19515364, 20692022, 23433214, 28903495].
ATP2B4 is affected by (-)-demecolcine [PMID 23649840]; (-)-epigallocatechin 3-gallate [PMID 22079256]; 2,2',4,4'-Tetrabromodiphenyl ether [PMID 31675489]; 2,4,6-tribromophenol [PMID 31675489]; 2,4-dibromophenyl 2,4,6-tribromophenyl ether [PMID 31675489]; 3,3',5,5'-tetrabromobisphenol A [PMID 31675489]; 5-aza-2'-deoxycytidine [PMID 23300844]; Arsenic [PMID 18414638]; Bisphenol B [PMID 34186270]; CGP 52608 [PMID 28238834]; Copper [PMID 20971185]; Delta(9)-tetrahydrocannabinol [PMID 29691375, 30283037]; Didecyldimethylammonium [PMID 32763356]; FR900359 [PMID 37730182]; Lactic Acid [PMID 30851411]; N(alpha)-methyl-L-tryptophan [PMID 31054353]; Rosiglitazone [PMID 25572481]; S-(1,2-dichlorovinyl)-L-cysteine [PMID 33725128, 35811015]; Selenium [PMID 19244175]; Vincristine [PMID 23649840]; acrolein [PMID 32699268]; acrylamide [PMID 32763439]; aflatoxin B1 [PMID 27153756, 30157460, 32234424]; alpha-pinene [PMID 32699268]; arsenite(3-) [PMID 32406909].
ATP2B4 is affected by atrazine [PMID 22378314]; benzo[a]pyrene [PMID 20064835, 26001963, 27901495, 30157460, 32234424, 32417428]; bisphenol A [PMID 31675489, 33376534]; buprofezin [PMID 36287832]; butan-1-ol [PMID 29432896]; cisplatin [PMID 23300844]; cobalt dichloride [PMID 19376846]; cyclosporin A [PMID 25562108]; decabromodiphenyl ether [PMID 31675489]; dexamethasone [PMID 25047013]; diallyl trisulfide [PMID 34995734]; dicrotophos [PMID 28302478]; diuron [PMID 35967413]; dorsomorphin [PMID 27188386]; doxorubicin [PMID 29803840]; fenofibrate [PMID 25572481]; formaldehyde [PMID 23649840]; isotretinoin [PMID 20436886]; lead(0) [PMID 28903495]; lipopolysaccharide [PMID 35811015]; medroxyprogesterone acetate [PMID 20843944]; methotrexate [PMID 21678067]; nickel sulfate [PMID 22714537]; ozone [PMID 32699268]; paracetamol [PMID 29067470].
ATP2B4 is affected by perfluorononanoic acid [PMID 32588087]; potassium chromate [PMID 22079256]; progesterone [PMID 18070364]; silicon dioxide [PMID 25895662]; sulforaphane [PMID 31838189]; sunitinib [PMID 31533062]; temozolomide [PMID 31758290]; trichostatin A [PMID 24935251, 26272509, 27188386]; valproic acid [PMID 19101580, 23179753, 24935251, 25979313, 26272509, 27188386 and 1 more]; volatile organic compound [PMID 32699268].
ATP2B4 is in a complex with G3BP1; RORA.